Complex: CYBA-DUOX1-DUOX2-TPO complex
Species: Homo sapiens
Database: CORUM
Synonyms: p22phox-DUOX1-DUOX2-TPO complex
Functions: plasma membrane; thyroid hormone generation
Cell line: human thyrocytes
Purification: coimmunoprecipitation
Reference: PMID 15561711

Subunits (4):
- CYBA (cytochrome b-245 alpha chain): Cytochrome b-245 light chain
- DUOX1 (dual oxidase 1): Dual oxidase 1
- DUOX2 (dual oxidase 2): Dual oxidase 2
- TPO (thyroid peroxidase): Thyroid peroxidase
